Trim2 (MGI:MGI:1933163)
Organism: Mus musculus
Type: Gene Ontology causal activity model

Annotated activities:
- Trim2 acts causally upstream of or within cellular response to leukemia inhibitory factor [PMID 20439489]
- Trim2 has protein binding; input Myo5a [PMID 11432975]
- Trim2 has ubiquitin protein ligase activity; input Nefl [PMID 18687884]
- Trim2 has ubiquitin protein ligase activity; input Bcl2l11 [PMID 21478148]